DOK
Organism: Homo sapiens
Source: UniProt family, family

Members (6):
1. DOK1, DOK2, DOK3, DOK4, DOK5, DOK6